The characteristic shape of bacterial cells is mainly determined by the cell wall, the synthesis of which is orchestrated by penicillin-binding proteins (PBPs). Rod-shaped bacteria have two distinct modes of cell wall synthesis, involved in cell elongation and cell division, which are believed to employ different sets of PBPs. A long-held question has been how these different modes of growth are co-ordinated in space and time. Recently key players in the elongation-division cycle of Bacillus subtilis have been identified (Claessen et al., 2008): the cell division protein EzrA, and a newly discovered protein GpsB (for guiding PBP1 shuttling). Mutations in these genes have a synthetic phenotype with defects in both cell division and cell elongation. Furthermore, these phenotypes are tightly associated with disturbed localization of the major transglycosylase/transpeptidase of the cell, PBP1, which is involved in both elongation and division, dynamically relocates from the septum to the lateral wall during the cell cycle. EzrA and GpsB have partially differentiated roles in the localization cycle of PBP1, with EzrA mainly promoting the recruitment of PBP1 to division sites, and GpsB facilitating its removal from the cell pole, after the completion of pole maturation (Claessen et al., 2008)

References

Claessen D, Emmins R, Hamoen LW, Daniel RA, Errington J, Edwards DH. 2008. Control of the cell elongation-division cycle by shuttling of PBP1 protein in Bacillus subtilis. Mol Microbiol, 68(4):1029-46

Tavares JR, de Souza RF, Meira GL, Gueiros-Filho FJ. 2008. Cytological characterization of YpsB, a novel component of the Bacillus subtilis divisome. J Bacteriol, 190(21):7096-107

Cañas C, Carrasco B, Ayora S, Alonso JC. 2008. The RecU Holliday junction resolvase acts at early stages of homologous recombination. Nucleic Acids Res, 36(16):5242-9

McGregor N, Ayora S, Sedelnikova S, Carrasco B, Alonso JC, Thaw P, Rafferty J. 2005. The structure of Bacillus subtilis RecU Holliday junction resolvase and its role in substrate selection and sequence-specific cleavage. Structure, 13(9):1341-51.

Notably, GpsB is tightly clustered with PBP1 in the majority of microorganisms where it occurs (in class Bacilli only), while EzrA is located in a separate locus. This clustering of a group of proteins with the Penicillin-binding protein 1 (PBP1) – was what trigger the encoding of this Subsystem (SS), originally created by Ross Overbeek as a clustering-based SS: “CBSS-1307.2.peg.138”.

Remarkably, the PBP1//GpsB gene cluster also includes a number of proteins involved in chromosomal replication – Recombination protein RecU (required for proper segregation), Endonuclease III, Chromosome replication initiation protein DnaD (believed to be associated with primosome). This functional association might point to a mechanism of coordination between chromosomal replication and the newly elucidated mechanism (PBP1/GspB/ErzA) of switching between the two modes of growth - cell elongation and cell division in Bacilli.

A number of hypothetical proteins are associated with this cluster as well. An interesting group of several related protein families (Hyp1, Hyp2, Hyp3), located immediately downstream of PBP1, all share homology within their C-termini, but differ wildly in the N-termini.

Literature:
Cytological characterization of YpsB, a novel component of the Bacillus subtilis divisome. Tavares JR Journal of bacteriology 2008 Nov, PMID 18776011
The RecU Holliday junction resolvase acts at early stages of homologous recombination. Cañas C Nucleic acids research 2008 Sep, PMID 18684995

These are the curators' notes on the SEED subsystem Control of cell elongation - division cycle in Bacilli.